Regulon: HypR2 regulon
Organism: Silicibacter TM1040
Source: RegPrecise 3
Regulator type: Transcription factor
Size: 7 genes in 4 operons
Method: comparative genomics reconstruction; positions are relative to the first gene's start codon
Biological process: Proline and 4-hydrohyproline utilization
Effector: 4-hydroxyproline
Regulator family: GntR/Others
Regulator locus tag: TM1040_3324
Regulog: HypR2 - Rhodobacterales

Regulated operons:
Operon hypS
  Sites: TTTTGGATACGTTA at -127 (score 4.8); TGATGTATCCGATA at -41 (score 4.3)
  hypS (TM1040_3323): Putative L-lactate/Malate dehydrogenase
Operon hypH
  Site: ATATGTATACATTA at -55 (score 4.8)
  hypH (TM1040_3325): Ketoglutarate semialdehyde dehydrogenase (EC 1.2.1.26) # hydroxy-L-proline-inducible
Operon hypD-hypE-hypO-hypY
  Site: TTTTGGATACAAAA at -158 (score 5.3)
  hypD (TM1040_3198): 1-pyrroline-4-hydroxy-2-carboxylate deaminase (EC 3.5.4.22) # predicted
  hypE (TM1040_3199): Proline racemase /4-hydroxyproline epimerase (EC 5.1.1.8)
  hypO (TM1040_3200): D-amino acid dehydrogenase (EC 1.4.99.1) family protein in hydroxy-L-proline catabolic cluster
  hypY (TM1040_3201): Proline racemase /4-hydroxyproline epimerase (EC 5.1.1.8)
Operon hypR2
  Sites: TATCGGATACATCA at -129 (score 4.3); TAACGTATCCAAAA at -43 (score 4.8)
  hypR2 (TM1040_3324): Predicted regulator for proline and hydrohyproline utilization, GntR family
